Organism: Homo sapiens
Source: PhosphoSitePlus regulatory sites

Modified sites with a known effect (3):
- T60 phosphorylation: EYRRRRHtMDKDSRG | function: activity, induced | process: carcinogenesis, induced; cell growth, induced | PMID 16081417; 33744230
- S382 phosphorylation: KRASFAKsVIGTPEF | domain Pkinase | function: enzymatic activity, induced | PMID 17190791; 18270262; 22032326
- S1261 phosphorylation: AGRRFIVsPVPESRL | function: molecular association, regulation; enzymatic activity, induced | protein binding: OSR1 (disrupted); STLK3 (disrupted) | PMID 17190791; 22032326

Protein: WNK1 (WNK lysine deficient protein kinase 1)
Protein type: EC 2.7.11.1; KINASE; Kinase, protein; Protein kinase, Other; Protein kinase, Ser/Thr (non-receptor)
UniProt: Q9H4A3
